A compound

[Properties]
- Formula: C15H24
- Exact mass: 204.1878
- Mol weight: 204.35

[Reactions]
- trans,trans-Farnesyl diphosphate <=> this compound + Diphosphate (R09888, EC 4.2.3.88)

The compound described above: Viridiflorene
KEGG compound C20162

[Cross-references]
- CAS: 21747-46-6
- PubChem: 163311905
- KNApSAcK: C00021220
